CPD-17922 (cpd36135) in ModelSEED biochemistry

formula C59H91N8O15PRS, charge -2; SMILES *[NH2+][C@@H](COP(=O)([O-])OCC(C)(C)[C@@H](O)C(=O)NCCC(=O)NCCSC(=O)[C@H](C(C)C)N(C)C(=O)[C@@H](NC(=O)[C@@H]1CCCN1C(=O)[C@H](Cc1ccccc1)N(C)C(=O)[C@H](Cc1ccccc1)NC(=O)[C@H](C(C)C)N(C)C(=O)C(O)[C@@H](C)CC)[C@H](C)CC)C(*)=O

Synonyms: an R-2-hydroxy-3-methylpentanoate-methylvaline-phenylalanine-methylphenylalanine-proline-allo-isoleucine-methylvalyl-ACP; an R-2-hydroxy-3-methylpentanoate-methylvaline-phenylalanine-methylphenylalanine-proline-allo-isoleucine-methylvalyl-[acp]; an R-Hmp-MeVal-Phe-MePhe-Pro-alle-MeVal-ACP; an R-Hmp-MeVal-Phe-MePhe-Pro-alle-MeVal-[acp]

MetaCyc CPD-17922

Formed in:
- ATP + S-Adenosyl-L-methionine + L-Valine + CPD-17921 <=> PPi + AMP + S-Adenosyl-homocysteine + 2 H+ + CPD-17922 (rxn44912)
Consumed in:
- ATP + L-Leucine + CPD-17922 <=> PPi + AMP + H+ + CPD-17923 (rxn47072)